Organism: Homo sapiens

Complexes listed under this subunit:
- [this subunit] x4 [PDB; PDB:3q91, PDB:8otv]

Subunit: NUDT14